CHMP4B (chromatin modifying protein 4B)
Signalling relations curated in SPIKE. Organism: Homo sapiens.

Interacts with: PDCD6IP (IP) [PMID 16189514]; USP54 [PMID 19302785]; USP8 [PMID 19302785]; STAMBP (Y2H) [PMID 17711858]; UBE2I (IP) [PMID 16189514, 16713569]